Lce1d (MGI:MGI:1916861)
GO-CAM causal activity model. Organism: Mus musculus.

Annotated activities:
- Lce1d acts causally upstream of or within cellular response to calcium ion [PMID 11698679]
Other statements:
- Lce1d (located in cell periphery (part of keratinocyte; part of epidermis granular layer)) [PMID 11698679]
- Lce1d (located in cornified envelope (part of keratinocyte; part of elbow skin)) [PMID 11698679]
- Lce1d (located in cornified envelope (part of keratinocyte; part of epidermis granular layer)) [PMID 11698679]
- Lce1d (located in cornified envelope) [PMID 11698679]
- Lce1d (located in cytoplasm) [PMID 11698679]
- Lce1d (located in perinuclear region of cytoplasm) [PMID 11698679]